Organism: Shewanella oneidensis (strain ATCC 700550 / JCM 31522 / CIP 106686 / LMG 19005 / NCIMB 14063 / MR-1)

Member: 3-ketoacyl-CoA thiolase, gene fadA (SO_0020), UniProt Q8EKS0, EC 2.3.1.16
  an acyl-CoA + acetyl-CoA = a 3-oxoacyl-CoA + CoA [RHEA:21564]
  Location: Cytoplasm
  Function: Catalyzes the final step of fatty acid oxidation in which acetyl-CoA is released and the CoA ester of a fatty acid two carbons shorter is formed.
  Evidence for the pathway: by sequence model
Member: Fatty acid oxidation complex subunit alpha, gene fadB (SO_0021), UniProt Q8EKR9, EC 4.2.1.17, 5.1.2.3, 5.3.3.8, 1.1.1.35
  a (3S)-3-hydroxyacyl-CoA + NAD(+) = a 3-oxoacyl-CoA + NADH + H(+) [RHEA:22432]
  a (3S)-3-hydroxyacyl-CoA = a (2E)-enoyl-CoA + H2O [RHEA:16105]
  a 4-saturated-(3S)-3-hydroxyacyl-CoA = a (3E)-enoyl-CoA + H2O [RHEA:20724]
  (3S)-3-hydroxybutanoyl-CoA = (3R)-3-hydroxybutanoyl-CoA [RHEA:21760]
  a (3Z)-enoyl-CoA = a 4-saturated (2E)-enoyl-CoA [RHEA:45900]
  a (3E)-enoyl-CoA = a 4-saturated (2E)-enoyl-CoA [RHEA:45228]
  Evidence for the pathway: by sequence model
Member: 3-ketoacyl-CoA thiolase, gene fadI (SO_3089), UniProt Q8ECP6, EC 2.3.1.16
  an acyl-CoA + acetyl-CoA = a 3-oxoacyl-CoA + CoA [RHEA:21564]
  Location: Cytoplasm
  Function: Catalyzes the final step of fatty acid oxidation in which acetyl-CoA is released and the CoA ester of a fatty acid two carbons shorter is formed.
  Evidence for the pathway: by sequence model
Member: Fatty acid oxidation complex subunit alpha, gene fadJ (SO_3088), UniProt Q8ECP7, EC 4.2.1.17, 5.1.2.3, 1.1.1.35
  a (3S)-3-hydroxyacyl-CoA = a (2E)-enoyl-CoA + H2O [RHEA:16105]
  a 4-saturated-(3S)-3-hydroxyacyl-CoA = a (3E)-enoyl-CoA + H2O [RHEA:20724]
  a (3S)-3-hydroxyacyl-CoA + NAD(+) = a 3-oxoacyl-CoA + NADH + H(+) [RHEA:22432]
  (3S)-3-hydroxybutanoyl-CoA = (3R)-3-hydroxybutanoyl-CoA [RHEA:21760]
  Location: Cytoplasm
  Function: Catalyzes the formation of a hydroxyacyl-CoA by addition of water on enoyl-CoA. Also exhibits 3-hydroxyacyl-CoA epimerase and 3-hydroxyacyl-CoA dehydrogenase activities.
  Evidence for the pathway: by sequence model

Pathway: fatty acid beta-oxidation (lipid metabolism) in Shewanella oneidensis (strain ATCC 700550 / JCM 31522 / CIP 106686 / LMG 19005 / NCIMB 14063 / MR-1).
